Organism: Pseudomonas aeruginosa PAO1
Source: PAMDB

Proteins:
probable acetyl-coa synthetase (PA3568); Uncharacterized aminotransferase yfbQ (yfbQ, PA2828)

Metabolites:
L-alanine; 2-oxoglutarate; L-glutamate; ATP; acetate; phosphate; ADP; coenzyme+A; pyruvate; acetyl-CoA; CO2; H+

Pathway: pyruvate fermentation to acetate and alanine (PWY-5096)